# probable major facilitator superfamily (MFS) transporter probable MFS transporter (PA1262)

Organism: Pseudomonas aeruginosa PAO1
Location: Cytoplasmic Membrane
General function: transmembrane transport